P53 pathway and retinoblastoma (RB) tumor suppressor protein signaling are shown
Aberrant Signaling Pathways in Glioma. Mitsutoshi Nakada, et al. Cancers (Basel). 2011 Sep;3(3):3242-3278. PMC3759196, F7

The p53 pathway and retinoblastoma (RB) tumor suppressor protein signaling are shown. MDM2 and MDM4 are important negative regulators of the p53. p14ARF inhibits MDM2, thus promoting p53. DNA damage activates ATM, which leads to activation of checkpoint kinases (CHK2) and p53. Solid and dashed arrows indicate activation and suppression, respectively. Activating genetic alterations are shown in red circle. Genetic alterations that lead to a loss of function are indicated in blue circle. Figure is modified from [].

Candidate Homo sapiens genes, from OCR of the figure and alias matching: ATM, MDM2, CCND1, CDK4, MDM4, RB1
